Organism: Mus musculus

Receptors in cell-cell communication lists:
[this ligand]: listed by CellChatDB v2, ConnectomeDB2025; PCDH signalling; cell-cell contact; PMID 35253643, 32694982, 25171406
Pcdhb5: listed by CellChatDB v2; PCDH signalling; cell-cell contact; PMID 35253643, 32694982
Pcdhb9: listed by CellChatDB v2; PCDH signalling; cell-cell contact; PMID 35253643, 32694982

Ligand: Pcdhb7